Phosphatidylcholine metabolism

Organism: Plasmodium falciparum 3D7
Source: Malaria Parasite Metabolic Pathways (MPMP)

Category: Biochemistry > Lipid metabolism

Roles in the map and the genes that fill them:
- Choline kinase: PF3D7_1401800 (choline kinase)
- CTP:phosphocholine cytidylyltransferase: PF3D7_1316600
- Diacylglycerol choline phosphotransferase: PF3D7_0628300 (choline/ethanolaminephosphotransferase, putative)
- Glycerophosphodiester phosphodiesterase: PF3D7_1406300 (glycerophosphodiester phosphodiesterase)
- Lysohospholipase: PF3D7_0102400 (lysophospholipase, putative, pseudogene)
- Lysohospholipase: PF3D7_0702200 (lysophospholipase lpl20)
- Lysohospholipase: PF3D7_0937200 (lysophospholipase, putative); PF3D7_1476800 (lysophospholipase, putative)
- Lysohospholipase: PF3D7_1476700 (lysophospholipase lpl1, lpl1)
- lysophospholipase: PF3D7_1120400 (alpha/beta hydrolase fold domain containing protein, putative)
- patatin-like phospholipase, putative: PF3D7_0209100 (patatin-like phospholipase 1; PNPLA1)
- Phosphatidylcholine transfer Protein Sec14: PF3D7_0629900 (cral/trio domain-containing protein, putative)
- phosphoethanolamine N-methyltransferase: PF3D7_1343000
- Phospholipase A2: PF3D7_0218600 (patatin-like phospholipase, putative); PF3D7_0924000 (patatin-like phospholipase, putative); PF3D7_1358000 (patatin-like phospholipase, putative)
- Phospholipase C: PF3D7_1013500 (phosphoinositide-specific phospholipase C)
- phospholipd transfer protein: PF3D7_1463600 (conserved Plasmodium protein, unknown function)
- phospholipid transfer protein: PF3D7_0104200 (StAR-related lipid transfer protein)
- Phospholipid transfer protein: PF3D7_0911100 (start domain-containing protein, putative)
- phospholipid transfer protein: PF3D7_1343800 (vps13 domain-containing protein, putative)
